ewsr1b (ZFIN:ZDB-GENE-030131-1600)
GO-CAM causal activity model. Organism: Danio rerio.

Annotated activities:
- ewsr1b acts causally upstream of or within mitotic cell cycle [mutant phenotype: PMID 17912356]
- ewsr1b acts causally upstream of or within central nervous system neuron development [mutant phenotype: PMID 17912356]